Data on one enzyme class from the literature (BRENDA) (part 1 of 3)
Reaction: O-phospho-L-serine + 2-oxoglutarate = 3-phosphonooxypyruvate + L-glutamate

Reaction and mechanism:
- O-phospho-L-serine + 2-oxoglutarate = 3-phosphooxypyruvate + L-glutamate (bimolecular ping-pong mechanism, the transamination reaction catalyzed by PSAT consists of two reversible half-reactions, detailed overview); Arabidopsis thaliana [Sekula 2018]
- O-phospho-L-serine + 2-oxoglutarate = 3-phosphooxypyruvate + L-glutamate (mechanism of pyridoxal 5-phosphate activation, X-ray analysis of lysine-pyridoxal 5-phosphate Schiff base); Alkalihalobacillus alcalophilus [Dubnovitsky 2005a]

Natural substrates and products:
- 3-phosphooxypyruvate + L-glutamate <=> O-phospho-L-serine + 2-oxoglutarate; Bombyx mori, Bombyx mori p50T [Haque 2019]
- 4-phosphooxy-L-threonine + 2-oxoglutarate <=> (3R)-3-hydroxy-2-oxo-4-phosphooxybutanoate + L-glutamate; Bombyx mori, Bombyx mori p50T [Haque 2019]
- L-glutamate + 3-phosphohydroxypyruvate <=> O-phospho-L-serine + 2-oxoglutarate; Ovis aries, Spinacia oleracea, Arabidopsis thaliana, Escherichia coli [Hirsch-Kolb 1971, Ho 1998, Hester 1999]
- L-glutamate + 3-phosphohydroxypyruvate <=> O-phospho-L-serine + 2-oxoglutarate (phosphorylated pathway for serine biosynthesis); Ovis aries, Tetradesmus obliquus, Spinacia oleracea, Homo sapiens [Hirsch 1967, Stolz 1993, Saito 1997, Baek 2003]
- O-phospho-L-serine + 2-oxoglutarate <=> 3-phosphooxypyruvate + L-glutamate; Bombyx mori, Bombyx mori b94, Escherichia coli, Escherichia coli MG1655, Homo sapiens, Arabidopsis thaliana, Entamoeba histolytica, Entamoeba histolytica HM1:IMSS, Niallia circulans, Alkalihalobacillus alcalophilus, Bos taurus, Ovis aries, Tetradesmus obliquus, Glycine max [Haque 2019, Zhang 2019, Yang 2018, Wulfert 2018, Sekula 2018, Singh 2019, Koivulehto 2020]

Substrates and products:
- 2-amino-3-phosphonopropionate, 3-amino-3-phosphonopropionate 4-amino-4-phosphonobutyrate, 1-amino-1,3-phosphonopropane, 2-amino-6-phosphohexanoate, serine, aspartate, cysteine sulfinate and cysteate are no substrates; Bos taurus [Basurko 1989]
- 4,5-dioxovalerate with glutamate as amino donor is effective as competitive substrate to phosphohydroxypyruvate in the forward reaction and yields 5-aminolevulinate, 4,5-dioxovalerate and glutamate-1-semialdehyde can both serve as competitive aminoacceptor in the reverse reaction with phosphoserine and as substrate with 2-oxoglutarate as aminoacceptor; Tetradesmus obliquus [Stolz 1995]
- aspartate, alanine and phosphoserine as amino donors, 2-oxoglutarate and glyoxylate as amino acceptors; Methanothermobacter thermautotrophicus, Methanothermobacter thermautotrophicus SF-4 [Tanaka 1994]
- high aspartate aminotransferase side activity; Niallia circulans [Battchikova 1996]
- hydroxypyruvate is unreactive; Ovis aries [Hirsch 1967, Hirsch-Kolb 1971]
- the enzyme preferentially utilizes glutamate for transamination; Bombyx mori, Bombyx mori p50T, Bombyx mori b94 [Haque 2019]
- the transamination reaction catalyzed by PSAT consists of two reversible half-reactions, overview. Substrate binding requires a conformational change of AtPSAT1; Arabidopsis thaliana [Sekula 2018]
- 2-amino-4-phosphonobutyrate + 2-oxoglutarate <=> 2-oxophosphonobutanoate + L-glutamate; Bos taurus [Basurko 1989]
- 2-amino-5-phosphonovalerate + 2-oxoglutarate <=> 5-phosphono-2-oxopentanoate + L-glutamate; Bos taurus [Basurko 1989]
- 2-oxo-3-hydroxy-4-phosphobutanoate + L-glutamate -> 4-(phosphonooxy)-L-threonine + 2-oxoglutarate (2-oxo-3-hydroxy-4-phosphobutanoate = 3-hydroxy-4-O-phosphoryl-2-oxobutyrate; product: 4-phospho-hydroxy-L-threonine = 4-O-phosphoryl-L-threonine); Escherichia coli [Drewke 1996]
- 3-O-phospho-L-serine + 2-oxoglutarate -> ?; Escherichia coli [Drewke 1996]
- 3-phosphonooxypyruvate + 2-oxoglutarate -> ?; Escherichia coli [Drewke 1996]
- 3-phosphonooxypyruvate + L-glutamate -> O-phospho-L-serine + 2-oxoglutarate; Homo sapiens, Synechocystis sp. [Donini 2009, Klemke 2015]
- 3-phosphooxypyruvate + L-glutamate <=> O-phospho-L-serine + 2-oxoglutarate; Niallia circulans, Alkalihalobacillus alcalophilus, Escherichia coli, Bos taurus, Ovis aries, Tetradesmus obliquus, Glycine max [Koivulehto 2020]
- homocysteate + 2-oxoglutarate <=> 4-mercapto-2-oxobutanoate + L-glutamate; Bos taurus [Basurko 1989]
- L-alanine + 3-phosphonooxypyruvate <=> O-phospho-L-serine + pyruvate; Ovis aries [Hirsch-Kolb 1971]
- L-alanine + 3-phosphonooxypyruvate <=> O-phospho-L-serine + pyruvate (L-alanine as amino group donor, 10% of the activity with L-glutamate); Ovis aries [Hirsch 1967]
- L-glutamate + 3-phosphohydroxypyruvate <=> O-phospho-L-serine + 2-oxoglutarate; Bos taurus, Homo sapiens, Arabidopsis thaliana, Entamoeba histolytica [Basurko 1989, Basurko 1999, Baek 2003, Ali 2006]
- L-glutamate + 3-phosphohydroxypyruvate <=> O-phospho-L-serine + 2-oxoglutarate (forward reaction); Ovis aries [Hirsch 1967]
- L-glutamate + 4,5-dioxopentanoate -> 5-aminolevulinate + 2-oxoglutarate; Tetradesmus obliquus [Stolz 1995]
- L-homoserine + 2-oxoglutarate <=> 4-hydroxy-2-oxobutyrate + L-glutamate (L-homoserine transaminase reaction of engineered enzyme mutant R42W/R77W, low activity with the wild-type enzyme); Escherichia coli, Escherichia coli MG1655 [Zhang 2019]
- O-phospho-L-serine + 2-oxoglutarate -> 3-phosphonooxypyruvate + L-glutamate; Methanosarcina barkeri, Methanosarcina barkeri DSM 804 [Metcalf 1996]
- O-phospho-L-serine + 2-oxoglutarate <=> 3-phosphonooxypyruvate + L-glutamate; Ovis aries, Bos taurus, Tetradesmus obliquus, Niallia circulans, Trichomonas vaginalis [Hirsch-Kolb 1971, Basurko 1989, Stolz 1993, Stolz 1995, Kapetaniou 2006, Singh 2016]
- O-phospho-L-serine + 2-oxoglutarate <=> 3-phosphonooxypyruvate + L-glutamate (reverse reaction); Ovis aries [Hirsch 1967]

Cofactors:
- pyridoxal 5'-phosphate; Ovis aries, Tetradesmus obliquus, Niallia circulans, Spinacia oleracea, Escherichia coli, Alkalihalobacillus alcalophilus, Mycobacterium tuberculosis, Homo sapiens [Hirsch 1967, Hirsch-Kolb 1971, Stolz 1993, Battchikova 1996, Saito 1997, Hester 1999, Dubnovitsky 2005a, Coulibaly 2012, Drewke 1996, Donini 2009, Yang 2018]
- pyridoxal 5'-phosphate (Km 0.005 mM); Bos taurus [Basurko 1999]
- pyridoxal 5'-phosphate (PLP); Bombyx mori, Escherichia coli, Arabidopsis thaliana, Entamoeba histolytica [Haque 2019, Zhang 2019, Wulfert 2018, Singh 2019]
- pyridoxal 5'-phosphate (PLP, dependent on); Niallia circulans, Alkalihalobacillus alcalophilus, Escherichia coli, Bos taurus, Ovis aries, Tetradesmus obliquus, Glycine max [Koivulehto 2020]
- pyridoxal 5'-phosphate (PLP, dependent on, the PLP prosthetic group creates a Schiff base (internal aldimine) between C4' and Nzeta of K265, PLP bound in the active site forms an internal aldimine with residue K265, the residue placed in the coil between beta9 and beta10); Arabidopsis thaliana [Sekula 2018]
- pyridoxal 5'-phosphate (presence of cofactor influences the tertiary structure. The cofactor does not influence the secondary structure of the enzyme. Stability of the protein is significantly affected by the cofactor as holo-enzyme shows higher values for thermal and GdnHCl-induced denaturation, respectively, when compared to the apoenzyme. The cofactor also influences the unfolding pathway of the enzyme. Although urea-dependent unfolding of both holo- and apo-EhPSAT is a three-state process, the intermediates stabilized during unfolding are significantly different. For the holo-enzyme a dimeric holo-intermediate is stabilized, whereas for the apo-enzyme, a monomeric intermediate is stabilized); Entamoeba histolytica [Mishra 2011]

Inhibitors (-):
- not inhibitory: chloride, fluoride and bromide up to 200 mM; Trichomonas vaginalis [Singh 2016]
- 2-Amino-4-phosphonobutyrate; Bos taurus [Basurko 1989]
- 2-oxoglutarate; Bos taurus [Basurko 1999]
- Aminooxyacetate (AOA, the transaminase inhibitor represses cell growth in a TAZ/YAP-dependent manner); Homo sapiens [Yang 2018]
- chloride (the chloride ion in EhPSAT becomes trapped in the space between residues Gly99, Val 100, Ile 149, Thr 148, and Asn 147. The halide-binding site in close proximity to the active site is detected. A stretch of six amino acids (146-NNTIYG-151) only conserved in the Entamoeba genus, contributes to halide binding. Structure comparisons, overview); Entamoeba histolytica [Singh 2019]
- Iodide; Trichomonas vaginalis [Singh 2016]
- L-cysteine; Arabidopsis thaliana, Spinacia oleracea [Ho 1998]
- L-glutamate; Bos taurus [Basurko 1999]
- L-phosphoserine (product inhibition); Bos taurus [Basurko 1999]
- O-acetylserine (10 mM, 50% inhibition); Entamoeba histolytica [Ali 2006]
- o-phospho-D-serine (10 mM, 70% inhibition); Entamoeba histolytica [Ali 2006]
- O-phospho-L-threonine (10 mM, 65% inhibition); Entamoeba histolytica [Ali 2006]

Ki:
- 0.045 mM for L-phosphoserine (pH 7.5, 30°C); Bos taurus [Basurko 1999]
- 0.24 mM for 2-Amino-4-phosphonobutyrate; Bos taurus [Basurko 1989]
- 2.55 mM for 2-oxoglutarate (pH 7.5, 30°C); Bos taurus [Basurko 1999]
- 7.42 mM for L-glutamate (pH 7.5, 30°C); Bos taurus [Basurko 1999]

IC50:
- 200 mM for Iodide (pH 8.5, 22°C); Trichomonas vaginalis [Singh 2016]

KM:
- Michaelis-Menten kinetics; Entamoeba histolytica [Singh 2019]
- enzyme kinetics, overview; Niallia circulans, Alkalihalobacillus alcalophilus, Escherichia coli [Koivulehto 2020]
- 0.0017 mM for 3-phosphooxypyruvate (pH 8.2, 25°C, recombinant enzyme mutant K2G); Niallia circulans [Koivulehto 2020]
- 0.004 mM for 3-phosphooxypyruvate (pH 8.2, 25°C, recombinant enzyme); Escherichia coli [Koivulehto 2020]
- 0.005 mM for 3-phosphohydroxypyruvate; Bos taurus [Basurko 1989]
- 0.005 mM for 3-phosphohydroxypyruvate (pH 7.5, 30°C); Bos taurus [Basurko 1999]
- 0.005 mM for 3-phosphooxypyruvate (pH 8.2, 25°C, recombinant enzyme); Bos taurus [Koivulehto 2020]
- 0.01 mM for 3-phosphonooxypyruvate (MalE/PdxC(SerC) fusion protein, pH 8.2, 37°C); Escherichia coli [Drewke 1996]
- 0.0118 mM for O-phospho-L-serine (pH 8.5, temperature not specified in the publication, recombinant wild-type enzyme); Entamoeba histolytica [Singh 2019]
- 0.015 mM for 3-phosphonooxypyruvate (PdxC(SerC) protein, pH 8.2, 37°C); Escherichia coli [Drewke 1996]
- 0.017 mM for 3-O-phospho-L-serine (PdxC(SerC) protein, pH 8.2, 37°C); Escherichia coli [Drewke 1996]
- 0.0173 mM for 3-phosphooxypyruvate (pH 9.5, 25°C, recombinant enzyme mutant K2G); Niallia circulans [Koivulehto 2020]
- 0.0274 mM for O-phospho-L-serine (pH 8.5, temperature not specified in the publication, recombinant mutant EhPSAT_DELTA4); Entamoeba histolytica [Singh 2019]
- 0.035 mM for L-phosphoserine (pH 7.5, 30°C); Bos taurus [Basurko 1999]
- 0.0368 mM for O-phospho-L-serine (pH 8.5, 25°C); Entamoeba histolytica [Ali 2006]
- 0.037 mM for 3-O-phospho-L-serine (MalE/PdxC(SerC) fusion protein, pH 8.2, 37°C); Escherichia coli [Drewke 1996]
- 0.043 mM for 2-oxoglutarate (pH 8.5, 25°C); Entamoeba histolytica [Ali 2006]
- 0.0544 mM for O-phospho-L-serine (pH 8.5, 22°C); Trichomonas vaginalis [Singh 2016]
- 0.058 mM for 3-phosphohydroxypyruvate (pH 8.5, 25°C); Entamoeba histolytica [Ali 2006]
- 0.06 mM for 3-phosphooxypyruvate (pH 7.5-9.0, 25°C, recombinant enzyme); Glycine max [Koivulehto 2020]
- 0.0651 mM for 2-oxoglutarate (pH 8.5, 25°C); Arabidopsis thaliana [Ali 2006]
- 0.07 mM for L-glutamate (pH 8.2, 25°C); Arabidopsis thaliana [Ho 1998]
- 0.0712 mM for O-phospho-L-serine (pH 8.5, temperature not specified in the publication, recombinant mutant EhPSAT_DELTA15); Entamoeba histolytica [Singh 2019]
- 0.083 mM for L-phosphoserine (pH 8.0, 35°C); Tetradesmus obliquus [Stolz 1995]
- 0.09 mM for 3-phosphonooxypyruvate (pH 9.0); Niallia circulans [Kapetaniou 2006]
- 0.1 mM for 3-phosphonooxypyruvate (pH 7.0); Niallia circulans [Kapetaniou 2006]
- 0.11 mM for 4-(phosphonooxy)-L-threonine (MalE/PdxC(SerC) fusion protein, pH 8.2, 37°C); Escherichia coli [Drewke 1996]
- 0.11 mM for 4-(phosphonooxy)-L-threonine (PdxC(SerC) protein, pH 8.2, 37°C); Escherichia coli [Drewke 1996]
- 0.15 mM for L-glutamate (pH 8.2, 25°C); Spinacia oleracea [Ho 1998]
- 0.18 mM for 2-oxoglutarate (pH 8.0, 35°C); Tetradesmus obliquus [Stolz 1995]
- 0.2 mM for L-glutamate (pH 9.0); Niallia circulans [Kapetaniou 2006]
- 0.2028 mM for 2-oxoglutarate (pH 8.5, 22°C); Trichomonas vaginalis [Singh 2016]
- 0.225 mM for O-phospho-L-serine (pH 8.5, 25°C); Arabidopsis thaliana [Ali 2006]
- 0.233 mM for 2-oxoglutarate (pH 8.0, 35°C); Tetradesmus obliquus [Stolz 1995]
- 0.25 mM for 3-phosphohydroxypyruvate; Ovis aries [Hirsch-Kolb 1971]
- 0.25 mM for 3-phosphohydroxypyruvate (pH 8.2, 25°C); Ovis aries [Hirsch 1967]
- 0.25 mM for 3-phosphooxypyruvate (pH 8.2, 25°C, recombinant enzyme); Ovis aries [Koivulehto 2020]
- 0.5 mM for L-glutamate (pH 7.5-9.0, 25°C, recombinant enzyme); Glycine max [Koivulehto 2020]
- 0.7 mM for L-glutamate; Ovis aries [Hirsch-Kolb 1971]
- 0.7 mM for L-glutamate (pH 8.2, 25°C); Ovis aries [Hirsch 1967]
- 0.788 mM for L-glutamate (pH 8.5, 25°C); Entamoeba histolytica [Ali 2006]
- 0.797 mM for 3-phosphohydroxypyruvate (pH 8.5, 25°C); Arabidopsis thaliana [Ali 2006]
- 0.8 mM for 2-oxoglutarate (pH 7.5, 30°C); Bos taurus [Basurko 1999]
- 0.8 mM for L-glutamate (pH 9.5, 25°C, recombinant enzyme mutant K2G); Niallia circulans [Koivulehto 2020]
- 0.84 mM for 4,5-Dioxopentanoate (pH 8.0, 35°C); Tetradesmus obliquus [Stolz 1995]
- 1 mM for L-glutamate (pH 7.0); Niallia circulans [Kapetaniou 2006]
- 1.03 mM for L-glutamate (pH 9.0, 30°C); Synechocystis sp. [Klemke 2015]
- 1.2 mM for L-glutamate (pH 7.5, 30°C); Bos taurus [Basurko 1999]
- 1.2 mM for L-glutamate (pH 8.2, 25°C, recombinant enzyme); Escherichia coli, Bos taurus [Koivulehto 2020]
- 1.4 mM for L-glutamate (pH 8.2, 25°C, recombinant enzyme mutant K2G); Niallia circulans [Koivulehto 2020]
- 1.88 mM for L-glutamate (pH 8.0, 25°C, recombinant enzyme); Bombyx mori [Haque 2019]
- 14.15 mM for L-homoserine (pH 8.2, 30°C, recombinant mutant R42W/R77W); Escherichia coli [Zhang 2019]
- 158.5 mM for L-homoserine (pH 8.2, 30°C, recombinant wild-type enzyme); Escherichia coli [Zhang 2019]
- 3 mM for 3-phosphohydroxypyruvate (pH 8.2, 25°C); Spinacia oleracea [Ho 1998]
- 5 mM for 3-phosphohydroxypyruvate (pH 8.2, 25°C); Arabidopsis thaliana [Ho 1998]
- 5.05 mM for L-glutamate (pH 8.5, 25°C); Arabidopsis thaliana [Ali 2006]
- 6 mM for 3-phosphooxypyruvate (pH 8.0, 25°C, recombinant enzyme); Bombyx mori [Haque 2019]

kcat:
- 0.012 s-1 for O-phospho-L-serine (pH 8.5, temperature not specified in the publication, recombinant mutant EhPSAT_DELTA15); Entamoeba histolytica [Singh 2019]
- 0.054 s-1 for O-phospho-L-serine (pH 8.5, temperature not specified in the publication, recombinant mutant EhPSAT_DELTA4); Entamoeba histolytica [Singh 2019]
- 0.08 s-1 for 4-(phosphonooxy)-L-threonine (MalE/PdxC(SerC) fusion protein, pH 8.2, 37°C); Escherichia coli [Drewke 1996]
- 0.15 s-1 for 4-(phosphonooxy)-L-threonine (PdxC(SerC) protein, pH 8.2, 37°C); Escherichia coli [Drewke 1996]
- 0.39 s-1 for 3-O-phospho-L-serine (PdxC(SerC) protein, pH 8.2, 37°C); Escherichia coli [Drewke 1996]
- 0.625 s-1 for O-phospho-L-serine (pH 8.5, temperature not specified in the publication, recombinant wild-type enzyme); Entamoeba histolytica [Singh 2019]
- 0.63 s-1 for 3-O-phospho-L-serine (MalE/PdxC(SerC) fusion protein, pH 8.2, 37°C); Escherichia coli [Drewke 1996]
- 1.33 s-1 for 3-phosphonooxypyruvate (MalE/PdxC(SerC) fusion protein, pH 8.2, 37°C); Escherichia coli [Drewke 1996]
- 1.75 s-1 for 3-phosphonooxypyruvate (PdxC(SerC) protein, pH 8.2, 37°C); Escherichia coli [Drewke 1996]
- 2.49 s-1 for L-glutamate (pH 9.0, 30°C); Synechocystis sp. [Klemke 2015]

kcat/KM:
- 0.17 mM-1 s-1 for O-phospho-L-serine (pH 8.5, temperature not specified in the publication, recombinant mutant EhPSAT_DELTA15); Entamoeba histolytica [Singh 2019]
- 1.97 mM-1 s-1 for O-phospho-L-serine (pH 8.5, temperature not specified in the publication, recombinant mutant EhPSAT_DELTA4); Entamoeba histolytica [Singh 2019]
- 2.41 mM-1 s-1 for L-glutamate (pH 9.0, 30°C); Synechocystis sp. [Klemke 2015]
- 53 mM-1 s-1 for O-phospho-L-serine (pH 8.5, temperature not specified in the publication, recombinant wild-type enzyme); Entamoeba histolytica [Singh 2019]

Specific activity:
- 13 U/mg; Ovis aries [Hirsch 1967]
- 0.007 µmol/min/mg (substrate L-homoserine, pH 8.2, 30°C, recombinant mutant R42W/R77W/H328E); Escherichia coli [Zhang 2019]
- 0.01 µmol/min/mg (substrate L-homoserine, pH 8.2, 30°C, recombinant mutant H41K); Escherichia coli [Zhang 2019]
- 0.022 µmol/min/mg (substrate L-homoserine, pH 8.2, 30°C, recombinant mutant R42E); Escherichia coli [Zhang 2019]
- 0.031 µmol/min/mg (substrate L-homoserine, pH 8.2, 30°C, recombinant mutant H41Y); Escherichia coli [Zhang 2019]
- 0.036 µmol/min/mg (substrate L-homoserine, pH 8.2, 30°C, recombinant mutant R42W/R77W/H328L); Escherichia coli [Zhang 2019]
- 0.051 µmol/min/mg (substrate L-homoserine, pH 8.2, 30°C, recombinant mutant H41Q); Escherichia coli [Zhang 2019]
- 0.058 µmol/min/mg (substrate L-homoserine, pH 8.2, 30°C, recombinant mutant R42W/R77E); Escherichia coli [Zhang 2019]
- 0.079 µmol/min/mg (substrate L-phosphoserine, pH 8.2, 30°C, recombinant mutant R42W/R77W); Escherichia coli [Zhang 2019]
- 0.08 µmol/min/mg (substrate L-homoserine, pH 8.2, 30°C, recombinant mutant R42W/R77W/H328Y); Escherichia coli [Zhang 2019]
- 0.115 µmol/min/mg (substrate L-homoserine, pH 8.2, 30°C, recombinant wild-type enzyme); Escherichia coli [Zhang 2019]
- 0.131 µmol/min/mg (substrate L-homoserine, pH 8.2, 30°C, recombinant mutant R42K); Escherichia coli [Zhang 2019]
- 0.145 µmol/min/mg (substrate L-homoserine, pH 8.2, 30°C, recombinant mutant R42W/R329G); Escherichia coli [Zhang 2019]
- 0.148 µmol/min/mg (substrate L-homoserine, pH 8.2, 30°C, recombinant mutant R42Q); Escherichia coli [Zhang 2019]
- 0.18 µmol/min/mg (substrate L-homoserine, pH 8.2, 30°C, recombinant mutant R42W/R77I); Escherichia coli [Zhang 2019]
- 0.224 µmol/min/mg (substrate L-homoserine, pH 8.2, 30°C, recombinant mutant R42W/R77S); Escherichia coli [Zhang 2019]
- 0.266 µmol/min/mg (substrate L-homoserine, pH 8.2, 30°C, recombinant mutant R42W); Escherichia coli [Zhang 2019]
- 0.273 µmol/min/mg (substrate L-homoserine, pH 8.2, 30°C, recombinant mutant R42W/R77T); Escherichia coli [Zhang 2019]
- 0.281 µmol/min/mg (substrate L-homoserine, pH 8.2, 30°C, recombinant mutant R42W/R329Q); Escherichia coli [Zhang 2019]
- 0.293 µmol/min/mg (substrate L-homoserine, pH 8.2, 30°C, recombinant mutant R42W/R329H); Escherichia coli [Zhang 2019]
- 0.47 µmol/min/mg (substrate: O-phospho-L-serine, pH 8.5, 25°C); Arabidopsis thaliana [Ali 2006]
- 0.487 µmol/min/mg (substrate L-homoserine, pH 8.2, 30°C, recombinant mutant R42W/R77W); Escherichia coli [Zhang 2019]
- 0.66 µmol/min/mg (substrate: 2-oxoglutarate, pH 8.5, 25°C); Entamoeba histolytica [Ali 2006]
- 0.67 µmol/min/mg (substrate: O-phospho-L-serine, pH 8.5, 25°C); Entamoeba histolytica [Ali 2006]
- 0.74 µmol/min/mg (substrate: 2-oxoglutarate, pH 8.5, 25°C); Arabidopsis thaliana [Ali 2006]
- 1.29 µmol/min/mg; Ovis aries [Hirsch-Kolb 1971]
- 1.3 µmol/min/mg (purified enzyme, pH 8.1-8.2, 25°C); Ovis aries [Koivulehto 2020]
- 12 µmol/min/mg (pH and temperature not specified in the publication); Homo sapiens [Donini 2009]
- 13.2 µmol/min/mg; Bos taurus [Lund 1987]
- 13.84 µmol/min/mg; Tetradesmus obliquus [Stolz 1993]
- 1416 µmol/min/mg (purified enzyme, pH 6.8-7.2, 38°C); Bos taurus [Koivulehto 2020]
- 15 µmol/min/mg; Bos taurus [Basurko 1999]
- 21.22 µmol/min/mg (substrate: L-glutamate, pH 8.5, 25°C); Arabidopsis thaliana [Ali 2006]
- 3.406 µmol/min/mg (pH 8.2, 30°C, substrate L-phosphoserine, recombinant wild-type enzyme); Escherichia coli [Zhang 2019]
- 3.8 µmol/min/mg (pH not specified in the publication, 25°C, purified recombinant enzyme, substrate 3-phosphooxypyruvate); Escherichia coli [Koivulehto 2020]
- 4.16 µmol/min/mg; Niallia circulans [Battchikova 1996]
- 42 µmol/min/mg (purified recombinant enzyme, pH 6.1, 25°C); Alkalihalobacillus alcalophilus [Koivulehto 2020]
- 42.3 µmol/min/mg (purified recombinant enzyme, pH 8.2, 25°C); Escherichia coli [Koivulehto 2020]
- 44.4 µmol/min/mg (purified recombinant enzyme mutant K2G, pH 6.1, 25°C); Niallia circulans [Koivulehto 2020]
- 5.82 µmol/min/mg (substrate: L-glutamate, pH 8.5, 25°C); Entamoeba histolytica [Ali 2006]
- 6.14 µmol/min/mg (substrate: 3-phosphohydroxypyruvate, pH 8.5, 25°C); Entamoeba histolytica [Ali 2006]
- 7 µmol/min/mg (purified enzyme, pH and temperature not specified in the publication); Glycine max [Koivulehto 2020]
- 9.65 µmol/min/mg (substrate: 3-phosphohydroxypyruvate, pH 8.5, 25°C); Arabidopsis thaliana [Ali 2006]

Enzyme: EC 2.6.1.52: phosphoserine transaminase.
Class: Transferases > Transferring nitrogenous groups > Transaminases
Synonyms: 3-O-phospho-L-serine:2-oxoglutarate aminotransferase, 3-phosphoserine aminotransferase, AspAT, AtPSAT, BCIR PSAT, EhPSAT, hydroxypyruvic phosphate-glutamic transaminase, L-phosphoserine aminotransferase, phosphohydroxypyruvate transaminase, phosphohydroxypyruvic-glutamic transaminase, phosphoserine aminotransferase, PSAT, PSAT alpha, PSAT beta, PSAT1, PSerAT, serC, sll1559
BRENDA pathways: serine metabolism; vitamin B6 metabolism
KEGG pathways: Biosynthesis of secondary metabolites; Cysteine and methionine metabolism; Glycine, serine and threonine metabolism; Methane metabolism; Microbial metabolism in diverse environments; Vitamin B6 metabolism
MetaCyc pathways: L-cysteine biosynthesis IX (Trichomonas vaginalis); L-serine biosynthesis I; pyridoxal 5'-phosphate biosynthesis I
Protein:
- Ovis aries, Methanothermobacter thermautotrophicus, Methanothermobacter thermautotrophicus SF-4, Spinacia oleracea, Escherichia coli, Corynebacterium glutamicum, Alkalihalobacillus alcalophilus, Homo sapiens, Methanococcus maripaludis, Arabidopsis thaliana, Entamoeba histolytica, Trichomonas vaginalis [Hirsch 1967, Hirsch-Kolb 1971, Tanaka 1994, Ho 1998, Hester 1999, Peters-Wendisch 2005, Dubnovitsky 2005a, Dubnovitsky 2005b, Martens 2005, Helgadottir 2007, Ali 2006, Mishra 2012a, Mishra 2012b, Mishra 2011, Drewke 1996, Singh 2016, Liu 2016, Yu 2015]
- beef; Bos taurus [Basurko 1989]
- bovine; Bos taurus [Lund 1987, Basurko 1999]
- mutant C-2 A'; Tetradesmus obliquus [Stolz 1993, Stolz 1995]
- spinach, cv. Parade; Spinacia oleracea [Saito 1997]
- subsp. alkalophilus, ATCC 21783; Niallia circulans [Battchikova 1996]
- CL6EHI_026360 (Q60I38); Entamoeba histolytica, Entamoeba histolytica HM1:IMSS [Ali 2006, Singh 2019]
- E2QJB8, serC (P23721); Escherichia coli [Koivulehto 2020]
- E3VVV6; Antheraea pernyi [Wang 2013]
- H9JSH4; Bombyx mori p50T [Haque 2019]
- H9JSH4, Q2F5M8; Bombyx mori [Haque 2019]
- LOC100795286 (I1JCA9); Glycine max [Koivulehto 2020]
- PSAT (V9NC98); Acanthamoeba castellanii [Deng 2015]
- PSAT1 (A0A3S5ZPF7); Bos taurus [Koivulehto 2020]
- PSAT1 (Q96255); Arabidopsis thaliana [Sekula 2018]
- PSAT1 (Q96255) (ecotype Columbia); Arabidopsis thaliana [Ho 1998]
- PSAT1 (Q96255), PSAT2 (Q9SHP0); Arabidopsis thaliana [Wulfert 2018]
- PSAT1 (Q9Y617); Homo sapiens [Baek 2003, Vie 2008, Donini 2009, Yang 2018]
- Q2F5M8; Bombyx mori b94 [Haque 2019]
- Q9S8N7 (i.e. Acutodesmus obliquus); Tetradesmus obliquus [Koivulehto 2020]
- serC (P23721); Escherichia coli, Escherichia coli MG1655 [Zhang 2019]
- serC (P52878); Methanosarcina barkeri, Methanosarcina barkeri DSM 804 [Metcalf 1996]
- serC (P9WQ73); Mycobacterium tuberculosis, Mycobacterium tuberculosis H37Rv [Coulibaly 2012]
- serC (Q59196) (ssp. alkalophilus, recombinant); Niallia circulans [Kapetaniou 2006]
- serC (Q59196) (var. alcalophilus); Niallia circulans [Koivulehto 2020]
- serC (Q9RME2); Alkalihalobacillus alcalophilus [Battula 2013]
- serC (Q9RME2) (i.e. Bacillus alcalophilus); Alkalihalobacillus alcalophilus [Koivulehto 2020]
- sll1559 (P74281); Synechocystis sp. [Klemke 2015]
- W5PS11; Ovis aries [Koivulehto 2020]

References:
[Hirsch 1967] Hirsch, H.; Greenberg, D.M. Studies on phosphoserine aminotransferase of sheep brain (1967), J. Biol. Chem., 242, 2283-2287.
[Hirsch-Kolb 1971] Hirsch-Kolb, H.; Greenberg, D.M. Phosphoserine aminotransferase (sheep brain) (1971), Methods Enzymol., 17B, 331-334.
[Lund 1987] Lund, K.; Merrill, D.K.; Guynn, R.W. Purification and properties of phosphoserine aminotransferase from bovine liver (1987), Arch. Biochem. Biophys., 254, 319-328.
[Basurko 1989] Basurko, M.J.; Marche, M.; Darriet, M.; Cassaigne, A. Catalytic properties and specificity of phosphoserine aminotransferase from beef liver (1989), Biochem. Soc. Trans., 17, 787-788.
[Stolz 1993] Stolz, M.; Doernemann, D. Purification, charcterization and N-terminal sequence of phosphoserine aminotransferase from the green alga Scenedesmus obliquus, mutant C-2 A' (1993), Z. Naturforsch. C, 49c, 63-69.
[Tanaka 1994] Tanaka, T.; Yamamoto, S.; Moriya, T.; Taniguchi, M.; Hayashi, H.; Kagamiyama, H.; Oi, S. Aspartate aminotransferase from a thermophilic formate-utilizing methanogen, Methanobacterium thermoformicicum strain SF-4: relation to serine and phosphoserine aminotransferases, but not to the aspartate aminotransferase family (1994), J. Biochem., 115, 309-317.
[Stolz 1995] Stolz, M.; Doernemann, D. Kinetic characteristics, substrate specificity and catalytic properties of phosphoserine aminotransferase from the green alga Scenedesmus obliquus, mutant C-2A' (1995), Z. Naturforsch. C, 50c, 630-637.
[Battchikova 1996] Battchikova, N.; Himanen, J.P.; Ahjolahti, M.; Korpela, T. Phosphoserine aminotransferase from Bacillus circulans subsp. alkalophilus: purification, gene cloning and sequencing (1996), Biochim. Biophys. Acta, 1295, 187-194.
[Saito 1997] Saito, K.; Takagi, Y.; Ling, H.C.; Takahashi, H.; Noji, M. Molecular cloning, characterization and expression of cDNA encoding phosphoserine aminotransferase involved in phosphorylated pathway of serine biosynthesis from spinach (1997), Plant Mol. Biol., 33, 359-366.
[Ho 1998] Ho, C.L.; Noji, M.; Saito, M.; Yamazaki, M.; Saito, K. Molecular characterization of plastidic phosphoserine aminotransferase in serine biosynthesis from Arabidopsis (1998), Plant J., 16, 443-452.
[Basurko 1999] Basurko, M.J.; Marche, M.; Darriet, M.; Cassaigne, A. Phosphoserine aminotransferase, the second step-catalyzing enzyme for serine biosynthesis (1999), IUBMB Life, 48, 525-529.
[Hester 1999] Hester, G.; Stark, W.; Moser, M.; Kallen, J.; Markovic-Housley, Z.; Jansonius, J.N. Crystal structure of phosphoserine aminotransferase from Escherichia coli at 2.3 A resolution: comparison of the unligated enzyme and a complex with alpha-methyl-l-glutamate (1999), J. Mol. Biol., 286, 829-850.
[Baek 2003] Baek, J.Y.; Jun do, Y.; Taub, D.; Kim, Y.H. Characterization of human phosphoserine aminotransferase involved in the phosphorylated pathway of L-serine biosynthesis (2003), Biochem. J., 373, 191-200.
[Peters-Wendisch 2005] Peters-Wendisch, P.; Stolz, M.; Etterich, H.; Kennerknecht, N.; Sahm, H.; Eggeling, L. Metabolic engineering of Corynebacterium glutamicum for L-serine production (2005), Appl. Environ. Microbiol., 71, 7139-7144.
[Dubnovitsky 2005a] Dubnovitsky, A.P.; Ravelli, R.B.; Popov, A.N.; Papageorgiou, A.C. Strain relief at the active site of phosphoserine aminotransferase induced by radiation damage (2005), Protein Sci., 14, 1498-1507.
[Dubnovitsky 2005b] Dubnovitsky, A.P.; Kapetaniou, E.G.; Papageorgiou, A.C. Enzyme adaptation to alkaline pH: atomic resolution (1.08 A) structure of phosphoserine aminotransferase from Bacillus alcalophilus (2005), Protein Sci., 14, 97-110.
[Martens 2005] Martens, J.W.; Nimmrich, I.; Koenig, T.; Look, M.P.; Harbeck, N.; Model, F.; Kluth, A.; Bolt-de Vries, J.; Sieuwerts, A.M.; Portengen, H.; Meijer-Van Gelder, M.E.; Piepenbrock, C.; Olek, A.; Hoefler, H.; Kiechle, M.; Klijn, J.G.; Schmitt, M.; Maier, S.; Foekens, J.A. Association of DNA methylation of phosphoserine aminotransferase with response to endocrine therapy in patients with recurrent breast cancer (2005), Cancer Res., 65, 4101-4107.
[Helgadottir 2007] Helgadottir, S.; Rosas-Sandoval, G.; Soell, D.; Graham, D.E. Biosynthesis of phosphoserine in the Methanococcales (2007), J. Bacteriol., 189, 575-582.
[Ali 2006] Ali, V.; Nozaki, T. Biochemical and functional characterization of phosphoserine aminotransferase from Entamoeba histolytica, which possesses both phosphorylated and non-phosphorylated serine metabolic pathways (2006), Mol. Biochem. Parasitol., 145, 71-83.
[Kapetaniou 2006] Kapetaniou, E.G.; Thanassoulas, A.; Dubnovitsky, A.P.; Nounesis, G.; Papageorgiou, A.C. Effect of pH on the structure and stability of Bacillus circulans ssp. alkalophilus phosphoserine aminotransferase: thermodynamic and crystallographic studies (2006), Proteins, 63, 742-753.
[Vie 2008] Vie, N.; Copois, V.; Bascoul-Mollevi, C.; Denis, V.; Bec, N.; Robert, B.; Fraslon, C.; Conseiller, E.; Molina, F.; Larroque, C.; Martineau, P.; Del Rio, M.; Gongora, C. Overexpression of phosphoserine aminotransferase PSAT1 stimulates cell growth and increases chemoresistance of colon cancer cells (2008), Mol. Cancer, 7, 14.
[Coulibaly 2012] Coulibaly, F.; Lassalle, E.; Baker, H.M.; Baker, E.N. Structure of phosphoserine aminotransferase from Mycobacterium tuberculosis (2012), Acta Crystallogr. Sect. D, 68, 553-563.
[Mishra 2012a] Mishra, V.; Kumar, A.; Ali, V.; Nozaki, T.; Zhang, K.Y.; Bhakuni, V. Role of conserved active site tryptophan-101 in functional activity and stability of phosphoserine aminotransferase from an enteric human parasite (2012), Amino Acids, 43, 483-491.
[Mishra 2012b] Mishra, V.; Kumar, A.; Ali, V.; Nozaki, T.; Zhang, K.Y.; Bhakuni, V. Novel protein-protein interactions between Entamoeba histolyticad-phosphoglycerate dehydrogenase and phosphoserine aminotransferase (2012), Biochimie, 94, 1676-1686.
[Mishra 2011] Mishra, V.; Ali, V.; Nozaki, T.; Bhakuni, V. Biophysical characterization of Entamoeba histolytica phosphoserine aminotransferase (EhPSAT): role of cofactor and domains in stability and subunit assembly (2011), Eur. Biophys. J., 40, 599-610.
[Drewke 1996] Drewke, C., Klein, M.; Clade, D.; Arenz, A.; Muller, R.; Leistner, E. 4-O-phosphoryl-L-threonine, a substrate of the pdxC(serC) gene product involved in vitamin B6 biosynthesis (1996), FEBS Lett., 390, 179-82.
[Metcalf 1996] Metcalf, W.W.; Zhang, J.K.; Shi, X.; Wolfe, R.S. Molecular, genetic, and biochemical characterization of the serC gene of Methanosarcina barkeri Fusaro (1996), J. Bacteriol., 178, 5797-5802.
[Donini 2009] Donini, S.; Ferrari, M.; Fedeli, C.; Faini, M.; Lamberto, I.; Marletta, A.S.; Mellini, L.; Panini, M.; Percudani, R.; Pollegioni, L.; Caldinelli, L.; Petrucco, S.; Peracchi, A. Recombinant production of eight human cytosolic aminotransferases and assessment of their potential involvement in glyoxylate metabolism (2009), Biochem. J., 422, 265-272.
[Battula 2013] Battula, P.; Dubnovitsky, A.P.; Papageorgiou, A.C. Structural basis of L-phosphoserine binding to Bacillus alcalophilus phosphoserine aminotransferase (2013), Acta Crystallogr. Sect. D, 69, 804-811.
[Wang 2013] Wang, Z.; Jiang, Y.; Sun, Y.; Li, Q.; Li, Y.; Du, Z.; Liu, Y.; Qin, L. Molecular characterization of a phosphoserine aminotransferase gene in Antheraea pernyi and assessment of its value for phylogenetic inference (2013), Biochem. Syst. Ecol., 48, 293-300.
[Singh 2016] Singh, R.K.; Mazumder, M.; Sharma, B.; Gourinath, S. Structural investigation and inhibitory response of halide on phosphoserine aminotransferase from Trichomonas vaginalis (2016), Biochim. Biophys. Acta, 1860, 1508-1518.
[Liu 2016] Liu, B.; Jia, Y.; Cao, Y.; Wu, S.; Jiang, H.; Sun, X.; Ma, J.; Yin, X.; Mao, A.; Shang, M. Overexpression of phosphoserine aminotransferase 1 (PSAT1) predicts poor prognosis and associates with tumor progression in human esophageal squamous cell carcinoma (2016), Cell. Physiol. Biochem., 39, 395-406.
[Yu 2015] Yu, J.; Xiao, F.; Guo, Y.; Deng, J.; Liu, B.; Zhang, Q.; Li, K.; Wang, C.; Chen, S.; Guo, F. Hepatic phosphoserine aminotransferase 1 regulates insulin sensitivity in mice via Tribbles Homolog 3 (2015), Diabetes, 64, 1591-1602.
[Klemke 2015] Klemke, F.; Baier, A.; Knoop, H.; Kern, R.; Jablonsky, J.; Beyer, G.; Volkmer, T.; Steuer, R.; Lockau, W.; Hagemann, M. Identification of the light-independent phosphoserine pathway as an additional source of serine in the cyanobacterium Synechocystis sp. PCC 6803 (2015), Microbiology, 161, 1050-1060.
[Deng 2015] Deng, Y.; Wu, D.; Tachibana, H.; Cheng, X. Molecular cloning and expression of phosphoglycerate dehydrogenase and phosphoserine aminotransferase in the serine biosynthetic pathway from Acanthamoeba castellanii (2015), Parasitol. Res., 114, 1387-1395.
[Haque 2019] Haque, M.R.; Hirowatari, A.; Koyanagi, A.; Ichinose, T.; Abiru, M.; Mohri, S.; Furuya, S.; Yamamoto, K. Molecular characterization and expression analysis of a phosphoserine aminotransferase involving L-serine synthesis from silkworm, Bombyx mori (2019), Arch. Insect Biochem. Physiol., 101, e21553 .
[Zhang 2019] Zhang, Y.; Ma, C.; Dischert, W.; Soucaille, P.; Zeng, A.P. Engineering of phosphoserine aminotransferase increases the conversion of L-homoserine to 4-hydroxy-2-ketobutyrate in a glycerol-independent pathway of 1,3-propanediol production from glucose (2019), Biotechnol. J., 14, e1900003 .
[Yang 2018] Yang, C.; Stampouloglou, E.; Kingston, N.; Zhang, L.; Monti, S.; Varelas, X. Glutamine-utilizing transaminases are a metabolic vulnerability of TAZ/YAP-activated cancer cells (2018), EMBO Rep., 19, e43577 .
[Wulfert 2018] Wulfert, S.; Krueger, S. Phosphoserine aminotransferase1 is part of the phosphorylated pathways for serine biosynthesis and essential for light and sugar-dependent growth promotion (2018), Front. Plant Sci., 871, 1712 .
[Sekula 2018] Sekula, B.; Ruszkowski, M.; Dauter, Z. Structural analysis of phosphoserine aminotransferase (isoform 1) from Arabidopsis thaliana - the enzyme involved in the phosphorylated pathway of serine biosynthesis (2018), Front. Plant Sci., 9, 876 .
[Singh 2019] Singh, R.K.; Tomar, P.; Dharavath, S.; Kumar, S.; Gourinath, S. N-terminal residues are crucial for quaternary structure and active site conformation for the phosphoserine aminotransferase from enteric human parasite E. histolytica (2019), Int. J. Biol. Macromol., 132, 1012-1023 .
[Koivulehto 2020] Koivulehto, M.; Battchikova, N.; Korpela, S.; Khalikova, E.; Zavialov, A.; Korpela, T. Comparison of kinetic and enzymatic properties of intracellular phosphoserine aminotransferases from alkaliphilic and neutralophilic bacteria (2020), Open Chem., 18, 149-164 .